MetaCyc pathway: superpathway of glycolysis, pyruvate dehydrogenase, TCA, and glyoxylate bypass

36 reactions in ModelSEED biochemistry, ordered through shared intermediates.

1. rxn00248 | (S)-malate:NAD+ oxidoreductase | NAD + L-Malate <=> NADH + Oxaloacetate + H+ | EC 1.1.1.299, 1.1.1.37; dG'0 5.6 +/- 1.1 kcal/mol (openTECR)
2. rxn00256 | acetyl-CoA:oxaloacetate C-acetyltransferase (thioester-hydrolysing) | CoA + H+ + Citrate <=> H2O + Acetyl-CoA + Oxaloacetate | EC 2.3.3.1, 2.3.3.16, 2.3.3.3, 4.1.3.7; dG'0 8.6 +/- 0.5 kcal/mol (openTECR)
3. rxn00330 | acetyl-CoA:glyoxylate C-acetyltransferase (thioester-hydrolysing, carboxymethyl-forming) | CoA + H+ + L-Malate <=> H2O + Acetyl-CoA + Glyoxalate | EC 2.3.3.9, 4.1.3.2; dG'0 8.1 +/- 0.5 kcal/mol (eQuilibrator)
4. rxn15045 | isocitrate glyoxylate-lyase (succinate-forming) | D-threo-Isocitric acid <=> Succinate + Glyoxalate | EC 4.1.3.1; dG'0 2.9 +/- 1.0 kcal/mol (openTECR)
5. rxn00285 | Succinate:CoA ligase (ADP-forming) | ATP + CoA + Succinate <=> ADP + Phosphate + Succinyl-CoA | EC 6.2.1.5; dG'0 0.8 +/- 0.0 kcal/mol (openTECR)
6. rxn08094 | 2-Oxoglutarate dehydrogenase complex | NAD + CoA + 2-Oxoglutarate <=> NADH + CO2 + Succinyl-CoA | EC 1.2.1.M9, 1.2.4.2, 1.8.1.4, 2.3.1.61
7. rxn00459 | 2-phospho-D-glycerate hydro-lyase (phosphoenolpyruvate-forming) | 2-Phospho-D-glycerate <=> H2O + Phosphoenolpyruvate | EC 4.2.1.11; dG'0 -0.8 +/- 0.3 kcal/mol (openTECR)
8. rxn00147 | ATP:pyruvate,water phosphotransferase | H2O + ATP + Pyruvate <=> Phosphate + AMP + Phosphoenolpyruvate + 2 H+ | EC 2.7.9.2; dG'0 -2.5 +/- 0.0 kcal/mol (openTECR)
9. rxn00148 | ATP:pyruvate 2-O-phosphotransferase | ATP + Pyruvate <=> ADP + Phosphoenolpyruvate + H+ | EC 2.7.1.40; dG'0 4.7 +/- 1.1 kcal/mol (openTECR)
10. rxn00799 | (S)-malate hydro-lyase (fumarate-forming) | L-Malate <=> H2O + Fumarate | EC 4.2.1.2; dG'0 0.9 +/- 0.1 kcal/mol (openTECR)
11. rxn00974 | citrate hydro-lyase (cis-aconitate-forming) | Citrate <=> H2O + cis-Aconitate | EC 4.2.1.3, 4.2.1.4; dG'0 1.8 +/- 0.1 kcal/mol (openTECR)
12. rxn15280 | isocitrate hydro-lyase (cis-aconitate-forming) | D-threo-Isocitric acid <=> H2O + cis-Aconitate | EC 4.2.1.3; dG'0 0.4 +/- 0.1 kcal/mol (openTECR)
13. rxn01106 | 2-Phospho-D-glycerate 2,3-phosphomutase | 2-Phospho-D-glycerate <=> 3-Phosphoglycerate | EC 5.4.2.1, 5.4.2.11, 5.4.2.12; dG'0 -1.4 +/- 0.2 kcal/mol (openTECR)
14. rxn01100 | ATP:3-phospho-D-glycerate 1-phosphotransferase | ATP + 3-Phosphoglycerate <=> ADP + 1,3-Bisphospho-D-glycerate | EC 2.7.2.3; dG'0 4.9 +/- 0.3 kcal/mol (openTECR)
15. rxn00781 | D-glyceraldehyde-3-phosphate:NAD+ oxidoreductase (phosphorylating) | NAD + Phosphate + Glyceraldehyde3-phosphate <=> NADH + H+ + 1,3-Bisphospho-D-glycerate | EC 1.2.1.12, 1.2.1.59; dG'0 0.5 +/- 0.6 kcal/mol (openTECR)
16. rxn02380 | beta-D-Glucose 6-phosphate ketol-isomerase | beta-D-Glucose 6-phosphate <=> D-fructose-6-phosphate | EC 5.3.1.9; dG'0 0.7 +/- 0.3 kcal/mol (openTECR)
17. rxn08900 | FAD-dependent malate dehydrogenase | L-Malate + Ubiquinone-8 => Oxaloacetate + Ubiquinol-8 | EC 1.1.5.4, 1.1.99.16
18. rxn36757 | FAD-dependent malate dehydrogenase | L-Malate + Vitamin K1 <=> Oxaloacetate + Phytonadiol | EC 1.1.5.4
19. rxn36758 | FAD-dependent malate dehydrogenase | L-Malate + p-Benzosemiquinone <=> Oxaloacetate + H+ + Quinol | EC 1.1.5.4
20. rxn36759 | FAD-dependent malate dehydrogenase | L-Malate + 2-Demethylmenaquinone 8 <=> Oxaloacetate + 2-Demethylmenaquinol 8 | EC 1.1.5.4
21. rxn36760 | FAD-dependent malate dehydrogenase | L-Malate + Demethylphylloquinone <=> Oxaloacetate + 3-phytyl-1,4-naphtoquinol | EC 1.1.5.4
22. rxn15022 | Isocitrate:NADP+ oxidoreductase (decarboxylating) | NADP + D-threo-Isocitric acid <=> NADPH + CO2 + 2-Oxoglutarate | EC 1.1.1.42
23. rxn20069 | FAD-dependent malate dehydrogenase | L-Malate + Quinones <=> Oxaloacetate + Reduced-Quinones | EC 1.1.5.4
24. rxn20522 | glucose-6-phosphate isomerase | beta-D-Glucose 6-phosphate <=> beta-D-Fructose 6-phosphate | EC 5.3.1.9; dG'0 0.7 +/- 0.3 kcal/mol (openTECR)
25. rxn15493 | ATP:D-fructose-6-phosphate 1-phosphotransferase | ATP + beta-D-Fructose 6-phosphate <=> ADP + H+ + beta-D-Fructose 1,6-bisphosphate | EC 2.7.1.11; dG'0 -4.7 +/- 0.7 kcal/mol (openTECR)
26. rxn15116 | beta-D-fructose-1,6-bisphosphate D-glyceraldehyde-3-phosphate-lyase (glycerone-phosphate-forming) | beta-D-Fructose 1,6-bisphosphate <=> Glycerone-phosphate + Glyceraldehyde3-phosphate | EC 4.1.2.13; dG'0 5.6 +/- 0.5 kcal/mol (openTECR)
27. rxn00747 | D-glyceraldehyde-3-phosphate aldose-ketose-isomerase | Glyceraldehyde3-phosphate <=> Glycerone-phosphate | EC 5.3.1.1; dG'0 -1.9 +/- 0.1 kcal/mol (openTECR)
28. rxn33838 | Glucose 6 Phosphate Isomerase | D-glucose-6-phosphate <=> beta-D-Fructose 6-phosphate | EC 5.3.1.9; dG'0 0.7 +/- 0.3 kcal/mol (openTECR)
29. rxn15494 | beta-D-Fructose 1,6-bisphosphate 1-phosphohydrolase | H2O + beta-D-Fructose 1,6-bisphosphate <=> Phosphate + beta-D-Fructose 6-phosphate | EC 3.1.3.11; dG'0 -2.7 +/- 1.1 kcal/mol (openTECR)
30. rxn36761 | FAD-dependent malate dehydrogenase | L-Malate + Ubiquinone-9 => Oxaloacetate + ubiquinol(9) | EC 1.1.5.4
31. rxn36762 | FAD-dependent malate dehydrogenase | L-Malate + Ubidecarenone => Oxaloacetate + ubiquinol(10) | EC 1.1.5.4
32. rxn41481 | unnamed reaction | Phosphate + AMP + 2 H+ => H2O + ATP + Pyruvate | EC 2.7.9.2; dG'0 -286.3 +/- 1.5 kcal/mol (dGPredictor)
33. rxn00154 | pyruvate:NAD+ 2-oxidoreductase (CoA-acetylating) | NAD + CoA + Pyruvate <=> NADH + CO2 + Acetyl-CoA | EC 1.2.1.-, 1.2.1.M10, 1.2.4.1, 1.8.1.4, 2.3.1.12
34. rxn41717 | unnamed reaction | Succinate + ETR-Quinones <=> Fumarate + ETR-Quinols
35. rxn47178 | unnamed reaction | ADP + H+ => ATP + Pyruvate | dG'0 -293.0 +/- 1.5 kcal/mol (dGPredictor)
36. rxn48263 | unnamed reaction | L-Malate + ETR-Quinones <=> Oxaloacetate + ETR-Quinols

Classes: Generation of Precursor Metabolite and Energy

Contains: D-sorbitol biosynthesis I; glycolysis I (from glucose 6-phosphate); glycolysis II (from fructose 6-phosphate); glyoxylate cycle; superpathway of glyoxylate bypass and TCA; TCA cycle I (prokaryotic)